Reaction: 1-Phosphatidyl-1D-myo-inositol 5-phosphate + ADP = H(+) + ATP + 1-Phosphatidyl-D-myo-inositol
Mass and charge balanced.
Compounds:
- 1-Phosphatidyl-1D-myo-inositol 5-phosphate (MNXM1370917; keggC:C11557), C11H18O16P2*2, charge 0, SMILES [*]C(=O)OC[C@H](COP(=O)(O)O[C@H]1[C@H](O)[C@@H](OP(=O)(O)O)[C@H](O)[C@@H](O)[C@H]1O)OC([*])=O
- ADP (MNXM40333; chebi:456216), C10H12N5O10P2, charge -3, SMILES NC1=NC=NC2=C1N=CN2[C@@H]1O[C@H](COP(=O)([O-])OP(=O)([O-])[O-])[C@@H](O)[C@H]1O
- H(+) (MNXM1; mnx:PROTON), H, charge 1, SMILES [H+]
- ATP (MNXM3; chebi:30616), C10H12N5O13P3, charge -4, SMILES NC1=NC=NC2=C1N=CN2[C@@H]1O[C@H](COP(=O)([O-])OP(=O)([O-])OP(=O)([O-])[O-])[C@@H](O)[C@H]1O
- 1-Phosphatidyl-D-myo-inositol (MNXM730330; keggC:C01194), C11H17O13P*2, charge 0, SMILES [*]C(=O)OCC(COP(=O)(O)O[C@@H]1[C@H](O)[C@H](O)[C@@H](O)[C@H](O)[C@H]1O)OC([*])=O

The same reaction in each source database:
- KEGG: ATP + 1-Phosphatidyl-D-myo-inositol <=> ADP + 1-Phosphatidyl-1D-myo-inositol 5-phosphate

Names: ATP:1-phosphatidyl-1D-myo-inositol 5-phosphotransferase; 1-phosphatidylinositol-3-phosphate 5-kinase
EC numbers: 2.7.1.150 (1-phosphatidylinositol-3-phosphate 5-kinase)
Source identifiers: KEGG R10951
MetaNetX MNXR146071
